Possible Homo sapiens genes, matched automatically to the figure's text: MYC, INSR, HK1, IGF2BP2, HK2, CCNA2, IRS2, CS, CRY2, HMGA2, CCNB1, DHFR, CCND1, TK1, CCND3, CCND2, AK2, ATPAF1, PPAT, CDC25A, LIN28A, CDK6, LIN28B, PAICS, PIK3IP1, AKT2, TSC1, RICTOR

Caption: Model for LIN28A/ZCCHC11 regulation of let-7 microRNA biogenesis, promoting cellular proliferation and modifying bioenergetics. LIN28A recruits the TUTase ZCCHC11 to pre-let-7 where ZCCHC11 adds a short polyU tail to pre-let-7. Pre-let-7 is no longer a DICER substrate and is targeted for degradation by DIS3L2, thereby blocking let-7 maturation into its functional tumor suppressor form. Loss of mature let-7 microRNAs causes overexpression of numerous oncogenes and bioenergetic genes.
Paper: The LIN28/let-7 Pathway in Cancer. Julien Balzeau, et al. Front Genet. 2017;8:31. PMC5368188, F5
Pathway figure: LIN28A/ZCCHC11 regulation of let-7 microRNA biogenesis, promoting cellular proliferation and modifying bioenergetics
